Carbofuran: biotransformation pathway (enviPath, EAWAG-BBD)

Carbofuran is a common agricultural pesticide belonging to the N-methylcarbamate family. It is used to control soil dwelling and leaf feeding insects. It has a high mammalian toxicity due to acetylcholinesterase inhibition. The oral LD50 value of carbofuran in mice and other animals has been reported to vary from 2 to 9 mg/kg bodyweight. Since it is water soluble and mobile in soil environments, it is very likely to contaminate lakes and ground water, so a major exposure to it is by drinking contaminated water. Because of this, it is important to find out ways to biodegrade it. Sphingomonas sp. strain SB5, can degrade carbofuran into carbofuran-7-phenol and methylamine, hydrolyze carbofuran-7-phenol to 3-(2-hydroxy-2-methylpropyl)benzene-1,2-diol (DP-1), and then degrade DP-1 into a red metabolite (DP-2). More study is needed to identify this red metabolite ([http://www.ncbi.nlm.nih.gov/pubmed/15080638|Kim et al., 2004]). Pseudomonas sp. 50432 is capable of hydroxylating carbofuran at the 4-position; further metabolites are unknown ([http://www.ncbi.nlm.nih.gov/pubmed/12351226|Chaudhry et al., 2002]). Carbofuran may also be hydroxylated at the 5 position by Novosphingobium sp. FND-3 and Rhodococcus TEI ([http://www.ncbi.nlm.nih.gov/pubmed/17425661|Yan et al., 2006]). Fungal degradation of carbofuran may occur via hydroxylation at the three position and oxidation to 3-ketocarbofuran ([http://www.ncbi.nlm.nih.gov/pubmed/9604338|Salama et al., 1998]).